(all-E) phytoene
Homo sapiens, Comparative Toxicogenomics Database, MeSH C100185

Interactions in context:
- [(all-E) phytoene co-treated with phytofluene] inhibits the reaction [Estradiol results in increased activity of ESR1 protein] (PMID 17051425)
- [(all-E) phytoene co-treated with phytofluene] inhibits the reaction [Estradiol results in increased activity of ESR2 protein] (PMID 17051425)
